Organism: Aspergillus fischeri (strain ATCC 1020 / DSM 3700 / CBS 544.65 / FGSC A1164 / JCM 1740 / NRRL 181 / WB 181) (Neosartorya fischeri)

Sub-pathway: L-alanine and anthranilate from L-kynurenine
Step 1 of 1: Kynureninase 1, gene bna5-1, UniProt A1DGW4, EC 3.7.1.3
  L-kynurenine + H2O = anthranilate + L-alanine + H(+) [RHEA:16813]
  3-hydroxy-L-kynurenine + H2O = 3-hydroxyanthranilate + L-alanine + H(+) [RHEA:25143]
  Cofactors: pyridoxal 5'-phosphate
  Location: Cytoplasm
  Function: Catalyzes the cleavage of L-kynurenine (L-Kyn) and L-3-hydroxykynurenine (L-3OHKyn) into anthranilic acid (AA) and 3-hydroxyanthranilic acid (3-OHAA), respectively.
  Evidence for the pathway: by sequence model
Step 1 of 1: Kynureninase 2, gene bna5-2, UniProt A1CWY1, EC 3.7.1.3
  L-kynurenine + H2O = anthranilate + L-alanine + H(+) [RHEA:16813]
  3-hydroxy-L-kynurenine + H2O = 3-hydroxyanthranilate + L-alanine + H(+) [RHEA:25143]
  Cofactors: pyridoxal 5'-phosphate
  Location: Cytoplasm
  Function: Catalyzes the cleavage of L-kynurenine (L-Kyn) and L-3-hydroxykynurenine (L-3OHKyn) into anthranilic acid (AA) and 3-hydroxyanthranilic acid (3-OHAA), respectively.
  Evidence for the pathway: by sequence model

Pathway: L-kynurenine degradation (amino-acid degradation) in Aspergillus fischeri (strain ATCC 1020 / DSM 3700 / CBS 544.65 / FGSC A1164 / JCM 1740 / NRRL 181 / WB 181) (Neosartorya fischeri).
